PNPLA8, patatin-like phospholipase domain containing 8 (Macaca mulatta)
============================================================

Lipid-related gene in the LIPID MAPS Proteome Database (LMP014649). Gene ID 700851. UniProt F7H763.

Alternate names: calcium-independent phospholipase A2-gamma;
Map Location: chromosome:3
Similarity: Contains patatin domain.
GO process: lipid metabolic process (IEA)
Domains: Acyl transferase/acyl hydrolase/lysophospholipase; Patatin/Phospholipase A2-related